CAZyme families that share one substrate:

GH121 (EC 3.2.1.187)
GH146 (EC 3.2.1.185)
GH2 (EC 3.2.1.55)
GH3 (EC 3.2.1.55)
GH42 (EC 3.2.1.-)
GH43 (EC 3.2.1.-)
GH43 (EC 3.2.1.-)
GH43 (EC 3.2.1.-)
GH43 (EC 3.2.1.99)
GH49 (EC 3.2.1.-)
GH5 (EC 3.2.1.55)
GH51 (EC 3.2.1.55)
GH54 (EC 3.2.1.55)
GH62 (EC 3.2.1.55)
GH93 (EC 3.2.1.-)
GH172 (EC 3.2.1.-)
GH116 (EC 3.2.1.-)
GH172 (EC 3.2.1.-)
GH2 (EC 3.2.1.52)
GH36 (EC 3.2.1.88)
GH51 (EC 3.2.1.-)
GH51 (EC 3.2.1.-)
GH62 (EC 3.2.1.-)
GH97 (EC 3.2.1.88)

Name of this entry: CAZyme families acting on arabinan.